Caption: Model for the use of 5’untranslated region directed small molecules as therapeutic agents to offset lead neurotoxicity. These are depicted to act via the pathway to activate amyloid precursor protein (APP) and ferritin translation, preventing each of them from maintaining iron homeostasis and iron storage and export functions. Lead blocks translation of APP and thus interferes with ferroportin (FPN)-dependent iron export which normally results in neuroprotective consequences []. APP is an iron export protein associated with the onset of Parkinson’s disease with dementia in the event of the loss of tau microtubule associated protein []. Adapted from Rogers, et al. 2016, A role for amyloid precursor protein translation to restore iron homeostasis and ameliorate lead (Pb) neurotoxicity. J. Neurochemistry, 138, 479–494 [].
Paper: Targeting the Iron-Response Elements of the mRNAs for the Alzheimer’s Amyloid Precursor Protein and Ferritin to Treat Acute Lead and Manganese Neurotoxicity. Jack T. Rogers, et al. Int J Mol Sci. 2019 Feb;20(4):994. PMC6412244, F1
Pathway figure: Model for the use of 5’untranslated region directed small molecules as therapeutic agents to offset lead neurotoxicity
